Chorismate biosynthesis in Nocardia farcinica (strain IFM 10152)

Class: Metabolic intermediate biosynthesis

Sub-pathway: chorismate from D-erythrose 4-phosphate and phosphoenolpyruvate
Step 2 of 7: 3-dehydroquinate synthase, gene aroB (NFA_36370), UniProt Q5YTK6, EC 4.2.3.4
  7-phospho-2-dehydro-3-deoxy-D-arabino-heptonate = 3-dehydroquinate + phosphate [RHEA:21968]
  Cofactors: Co(2+), Zn(2+), NAD(+)
  Location: Cytoplasm
  Function: Catalyzes the conversion of 3-deoxy-D-arabino-heptulosonate 7-phosphate (DAHP) to dehydroquinate (DHQ).
  Evidence for the pathway: by sequence model
Step 7 of 7: Chorismate synthase, gene aroC (NFA_36350), UniProt Q5YTK8, EC 4.2.3.5
  5-O-(1-carboxyvinyl)-3-phosphoshikimate = chorismate + phosphate [RHEA:21020]
  Cofactors: FMNH2
  Evidence for the pathway: by sequence model
